Left side:
- L-asparaginyl-tRNA(Asn): GENERIC:9674; reactive part 3'-(L-asparaginyl)adenylyl group (CHEBI:78515)
- acetyl-CoA [acetyl-CoA(4−)]: CHEBI:57288; formula C23H34N7O17P3S, charge -4; SMILES CC(=O)SCCNC(=O)CCNC(=O)[C@H](O)C(C)(C)COP(=O)([O-])OP(=O)([O-])OC[C@H]1O[C@@H](n2cnc3c(N)ncnc32)[C@H](O)[C@@H]1OP(=O)([O-])[O-]
Right side:
- N-acetyl-L-asparaginyl-tRNA(Asn): GENERIC:19810; reactive part 3'-(N-acetyl-L-asparaginyl)adenylyl residue (CHEBI:232075)
- CoA [coenzyme A(4−)]: CHEBI:57287; formula C21H32N7O16P3S, charge -4; SMILES CC(C)(COP(=O)([O-])OP(=O)([O-])OC[C@H]1O[C@@H](n2cnc3c(N)ncnc32)[C@H](O)[C@@H]1OP(=O)([O-])[O-])[C@@H](O)C(=O)NCCC(=O)NCCS
Reaction SMILES (left to right): *P(=O)([O-])OC[C@H]1O[C@@H](N2C=NC3=C2N=CN=C3N)[C@H](O)[C@@H]1OC(=O)[C@@H](N)CC(N)=O.CC(=O)SCCNC(=O)CCNC(=O)[C@H](O)C(C)(C)COP(=O)([O-])OP(=O)([O-])OC[C@H]1O[C@@H](N2C=NC3=C2N=CN=C3N)[C@H](O)[C@@H]1OP(=O)([O-])[O-]>>*P(=O)([O-])OC[C@H]1O[C@@H](N2C=NC3=C2N=CN=C3N)[C@H](O)[C@@H]1OC(=O)[C@H](CC(N)=O)NC(C)=O.CC(C)(COP(=O)([O-])OP(=O)([O-])OC[C@H]1O[C@@H](N2C=NC3=C2N=CN=C3N)[C@H](O)[C@@H]1OP(=O)([O-])[O-])[C@@H](O)C(=O)NCCC(=O)NCCS
Status: approved, chemically balanced.

Literature: PMID:29777131

These participants make up RHEA:82087: L-asparaginyl-tRNA(Asn) + acetyl-CoA = N-acetyl-L-asparaginyl-tRNA(Asn) + CoA
Specific form of: L-alpha-aminoacyl-tRNA + acetyl-CoA = N-acetyl-L-alpha-aminoacyl-tRNA + CoA + H(+) (RHEA:82059)
